Organism: Homo sapiens
Source: miRTarBase
Content: experimentally tested microRNA to target interactions; genes are those of the organism named

Weak evidence from HITS-CLIP, PMID 19536157 (1):
ARMCX6

Weak evidence from HITS-CLIP, PMID 23313552 (3):
- MAP3K1 (mitogen-activated protein kinase kinase kinase 1)
- SCN2B (sodium voltage-gated channel beta subunit 2)
- FAM153B (family with sequence similarity 153 member B)

Weak evidence from HITS-CLIP, PMID 23824327 (16):
- ALDH7A1 (aldehyde dehydrogenase 7 family member A1)
- DHTKD1 (dehydrogenase E1 and transketolase domain containing 1)
- GALNT1 (polypeptide N-acetylgalactosaminyltransferase 1)
- KDELR1 (KDEL endoplasmic reticulum protein retention receptor 1)
- PPARGC1A (PPARG coactivator 1 alpha)
- RBMY1A1 (RNA binding motif protein Y-linked family 1 member A1)
- RBMY1B (RNA binding motif protein Y-linked family 1 member B)
- RBMY1D (RNA binding motif protein Y-linked family 1 member D)
- RBMY1E (RNA binding motif protein Y-linked family 1 member E)
- RBMY1F (RNA binding motif protein Y-linked family 1 member F)
- RBMY1J (RNA binding motif protein Y-linked family 1 member J)
- RDH13 (retinol dehydrogenase 13)
- SLC4A4 (solute carrier family 4 member 4)
- SLC7A14 (solute carrier family 7 member 14)
- SPATA3 (spermatogenesis associated 3)
- ZNF91 (zinc finger protein 91)

Weak evidence from PAR-CLIP, HITS-CLIP, PMID 21572407 (3):
FBXL18 BMPR1A SMAD9

Weak evidence from PAR-CLIP, PMID 20371350 (6):
- ATP8B4 (ATPase phospholipid transporting 8B4 (putative))
- C17orf58 (chromosome 17 open reading frame 58)
- FOXJ3 (forkhead box J3)
- PAGR1 (PAXIP1 associated glutamate rich protein 1)
- PUS3 (pseudouridine synthase 3)
- RBPJ (recombination signal binding protein for immunoglobulin kappa J region)

Weak evidence from PAR-CLIP, PMID 21572407 (8):
- LIN52 (lin-52 DREAM MuvB core complex component)
- FIGN (fidgetin, microtubule severing factor)
- MARCKS (myristoylated alanine rich protein kinase C substrate)
- AKAP11 (A-kinase anchoring protein 11)
- LUZP2 (leucine zipper protein 2)
- NRAS (NRAS proto-oncogene, GTPase)
- ZNF460 (zinc finger protein 460)
- PDCD10 (programmed cell death 10)

Weak evidence from PAR-CLIP, PMID 22012620 (5):
DOCK7, ERGIC2, SUMO1, KMT5B, EEIG2

Weak evidence from PAR-CLIP, PMID 22100165 (22):
AADAC ARSK CACNG8 CFHR3 FAM169A FER FZD6 HMGCLL1 NUDT21 PCDHB16 PHF14 RCOR3 SELENOF SHOX2 SMYD1 SULF2 TBX18 TSC22D2 VSNL1 ZC3H12C ZNF548 ZSCAN21

Weak evidence from PAR-CLIP, PMID 22291592 (5):
- EXOC8 (exocyst complex component 8)
- IFNE (interferon epsilon)
- JRKL (JRK like)
- PRLR (prolactin receptor)
- PRP4K (pre-mRNA processing factor kinase PRP4K)

Weak evidence from PAR-CLIP, PMID 23446348 (6):
BRIX1, CNOT6L, CTC1, DNTTIP2, HOXA5, PAFAH1B2

Weak evidence from PAR-CLIP, PMID 23592263 (9):
- AKR7A2 (aldo-keto reductase family 7 member A2)
- DPY19L1 (dpy-19 like C-mannosyltransferase 1)
- KANSL1 (KAT8 regulatory NSL complex subunit 1)
- LONRF1 (LON peptidase N-terminal domain and ring finger 1)
- MAP3K2 (mitogen-activated protein kinase kinase kinase 2)
- MTAP (methylthioadenosine phosphorylase)
- PTMA (prothymosin alpha)
- RNF38 (ring finger protein 38)
- TAOK1 (TAO kinase 1)

Weak evidence from PAR-CLIP, PMID 24398324 (2):
MED13, C6orf120

Weak evidence from PAR-CLIP, PMID 26701625 (2):
DOT1L, ERRFI1

Weak evidence from PAR-CLIP, PMID 27292025 (1):
TMEM154

microRNA: hsa-miR-5585-3p
